Pathway figure: Testicular iron metabolism and ferroptosis
Paper: Emerging roles of ferroptosis in male reproductive diseases. Wenzheng Yuan, et al. Cell Death Discov. 2023;9:358. PMC10539319, F3
Candidate Homo sapiens genes, from OCR of the figure and alias matching: CP, TF, RNF217, NCOA4, ACSL4, FTL, GPX4, SLC7A11, LPCAT3, NQO1, SLC39A14

Caption: There are two forms of iron circulation in the seminiferous tubules (SFT). First, extracellular iron enters the Sertoli cells of the testis through the TF-TFR1 pathway, which is the main route of exogenous iron intake in Sertoli cells. As with other iron metabolic pathways, exogenous TBI is transported to Sertoli cells, and TBI is transported to endosomes. The FPN in Sertoli cells is responsible for iron release into the SFT gap. Sertoli cells synthesize and secrete CP, which oxidizes ferrous iron in the SFT gap to TF-bound iron. Iron output to the basement membrane of the SFT also requires TF, which is synthesized in the endoplasmic reticulum of Sertoli cells. Fe3+ binds to newly synthesized TF and is uptaken by spermatogenic cells into the circulation of iron. The second type of iron is derived from transport among spermatogenic cells at all levels. Iron is absorbed by spermatogonia and preleptotene spermatocytes through the TF-TFR1 pathway, and it is continuously transferred to round spermatids via different mechanisms. Eventually, round spermatids release some of the iron, which circulates to the apical compartment of Sertoli cells, and the rest of the iron is carried away by elongated spermatids. In addition, mitochondria in mature spermatozoa are phagocytosed by Sertoli cells in the form of residual bodies, and Sertoli cells store the iron in ferritin and return it to the iron cycle of primary spermatocytes, thereby completing the autonomous cycle of iron transport in the SFT. The loss of iron during spermatogenesis is compensated for by the absorption of exogenous iron. In addition to iron metabolism disorders, xCT/GPX4 system disturbances, mitochondrial dysfunction, and endoplasmic reticulum (ER) stress may increase the susceptibility to ferroptosis in the testis. Some transcription factors, such as NRF2, regulate genes related to ferroptosis under oxidative stress. ACSL4 acyl-CoA synthetase long-chain family member 4, ALOXs Arachidonate lipoxygenases, CP ceruloplasmin, Fe-S iron-sulfur clusters, FPN Ferroportin, FTH ferritin heavy chain, FTL ferritin light chain, GPX4 glutathione peroxidase 4, GPX4mito mitochondrial GPX4, GSH glutathione, HO1 heme oxygenase 1, LIP labile iron pool, LPCAT3 lysophosphatidylcholine acyltransferase 3, FtMt mitochondrial ferritin, mTOR mammalian target of rapamycin, NRF2 nuclear factor erythroid 2-related factor 2, NCOA4 nuclear receptor coactivator 4, NQO1 quinone oxidoreductase 1, PUFA polyunsaturated fatty acid, ROS reactive oxygen species, TF transferrin, TFR1 transferrin receptor 1.
